STK38 (Homo sapiens): relations recorded in PhosphoSitePlus

STK38 controls phosphorylation of KIF23 [PMID 17081983, 19351860, 20363803, 21406692, 21659604, 22067460 and 6 more]; RAB3IP [PMID 19276368, 21712546, 22496350, 22617229, 23186163, 23435566 and 5 more]; XPO1 [PMID 15302935, 21983960, 22424773, 23186163, 24719451, 25159151 and 2 more]; YAP1 [PMID 12535517, 15302935, 16674116, 18220336, 18452278, 18491316 and 209 more].
STK38 has its phosphorylation controlled by GSK3B [PMID 22142472, 25159151, 26057687]; MAP3K2 [PMID 31690749]; PLK1 [PMID 22142472, 25159151, 26057687]; PRKACA [PMID 22142472]; STK4 [PMID 12493777, 19836237, 22322096, 22445341, 23897809, 26057687 and 1 more].